Lycopene Protects Intestinal Epithelium from Deoxynivalenol-Induced Oxidative Damage via Regulating Keap1/Nrf2 Signaling
Lycopene Protects Intestinal Epithelium from Deoxynivalenol-Induced Oxidative Damage via Regulating Keap1/Nrf2 Signaling. Shahid Ali Rajput, et al. Antioxidants (Basel). 2021 Sep;10(9):1493. PMC8466454, F7

Schematic diagram representing lycopene-induced protection of intestinal epithelium integrity through regulation of Keap1/Nrf2 signaling pathway under DON exposure.

Possible Homo sapiens genes, matched automatically to the figure's text: KEAP1, MAF, LGR5, CAT
